Relations of Homo sapiens ABHD12 in HumanCyc, through Pathway Commons
Pathway Commons derived these pairs by rule from the database's reactions. Any PMIDs belong to those reactions, and may not test the pair.

ABHD12 catalyses a step that precedes the step catalysed by GK [PMID 9719371, 15845384, 21418147, 22969151]; GK2 [PMID 15845384, 21418147, 22969151]; GK3 [PMID 15845384, 21418147, 22969151]; GK5.
ABHD12 controls consumption of 1-acyl-sn-glycerol.
ABHD12 controls production of fatty acid; glycerol [PMID 21418147, 22969151].